Bordbar2011_TissueSpecific-Adipocyte_MetabolicNetwork (BioModels MODEL1111070000): Oxidative Phosphorylation
Organism: Homo sapiens
6 reactions and 125 genes.

1. ATP synthase, mitochondrial, EC 3.6.3.14
   4 H+ [cytoplasm] + ADP [mitochondrion] + Phosphate [mitochondrion] => ATP [mitochondrion] + 3 H+ [mitochondrion] + H2O [mitochondrion]
   Genes: (((NM_022745.2 or GNE [NM_001042546]) and NM_145691.3 and MT4509 and MT4508 and NM_001688.4 and (NM_005176.5 or NM_001002031.2) and (NM_001003785.1 or NM_006356.2) and NM_007100.2 and (NM_004889.2 or NM_001039178.1 or NM_001003714.1 or NM_001003713.1) and (NM_001003703.1 or NM_001003696.1 or NM_001003697.1 or NM_001003701.1 or NM_001685.4) and NM_006476.4 and (NM_015684.2 or NM_001003805.1 or NM_001003803.1) and NM_001697.2 and (NM_004046.4 or NM_001001937.1) and NM_001686.3 and (NM_001001975.1 or NM_001687.4) and (NM_001001977.1 or NM_006886.2) and (NM_005174.2 or NM_001001973.1)) or ((NM_022745.2 or GNE [NM_001042546]) and NM_145691.3 and MT4509 and MT4508 and NM_001688.4 and (NM_001002027.1 or NM_005175.2) and (NM_001003785.1 or NM_006356.2) and NM_007100.2 and (NM_004889.2 or NM_001039178.1 or NM_001003714.1 or NM_001003713.1) and (NM_001003703.1 or NM_001003696....

2. NADH dehydrogenase, mitochondrial
   5 H+ [mitochondrion] + NADH [mitochondrion] + Ubiquinone-10 [mitochondrion] => 4 H+ [cytoplasm] + NAD+ [mitochondrion] + Ubiquinol-10 [mitochondrion]
   Genes: ((NM_018838.3 and NM_015965.3 and MT4535 and MT4536 and MT4537 and MT4538 and MT4539 and MT4540 and MT4541 and NM_004541.2 and NM_004544.2 and NM_175614.2 and NM_002488.2 and NM_004542.1 and NM_002489.2 and NM_005000.2 and NM_002490.3 and NM_005001.1 and NM_014222.2 and NM_005002.3 and NM_005003.2 and NM_004545.3 and NM_004548.1 and NM_019056.2 and NM_004546.2 and NM_002491.1 and NM_004547.4 and NM_002492.2 and NM_182739.1 and NM_004146.4 and NM_005004.2 and NM_005005.1 and NM_002494.2 and NM_004549.3 and NM_005006.5 and NM_004550.3 and NM_004551.1 and NM_002495.1 and NM_004552.1 and NM_004553.3 and NM_024407.3 and NM_002496.1 and NM_007103.2 and NM_021074.1 and NM_001001503.1) or (NM_018838.3 and NM_015965.3 and MT4535 and MT4536 and MT4537 and MT4538 and MT4539 and MT4540 and MT4541 and NM_004541.2 and NM_004544.2 and NM_175614.2 and NM_002488.2 and NM_004542.1 and...

3. inorganic pyrophosphatase, EC 3.6.1.1
   H2O + Diphosphate => H+ + 2 Phosphate  (mitochondrion)
   Genes: NM_001034191.1 or NM_176867.3 or NM_176866.2 or NM_006903.4 or NM_176869.2

4. succinate dehydrogenase cytochrome b
   FADH2 + Ubiquinone-10 <=> FAD + Ubiquinol-10  (mitochondrion)
   Genes: NM_001035511.1 or NM_001035512.1 or NM_001035513.1

5. cytochrome c oxidase (mitochondrial 4 protons/4 cyto)
   4 Ferrocytochrome c [mitochondrion] + 8 H+ [mitochondrion] + O2 [mitochondrion] => 4 H+ [cytoplasm] + 4 Ferricytochrome c [mitochondrion] + 2 H2O [mitochondrion]
   Genes: MT4512 and MT4513 and MT4514 and NM_001303.2 and (NM_004376.3 or NM_078470.2) and NM_005694.1 and (NM_001861.2 or NM_032609.2) and NM_004255.2 and NM_001862.2 and (NM_005205.2 or NM_004373.2) and (NM_144613.4 or NM_001863.3) and NM_004374.2 and (NM_001865.2 or NM_001864.2) and (NM_001866.2 or NM_130902.1) and NM_001867.2 and (NM_004074.2 or NM_182971.1)

6. ubiquinol-6 cytochrome c reductase, Complex III
   2 Ferricytochrome c [mitochondrion] + 2 H+ [mitochondrion] + Ubiquinol-10 [mitochondrion] => 4 H+ [cytoplasm] + 2 Ferrocytochrome c [mitochondrion] + Ubiquinone-10 [mitochondrion]
   Genes: (NM_013387.3 and NM_001916.2 and MT4519 and NM_006830.2 and NM_006294.2 and NM_003365.2 and NM_003366.2 and NM_006003.1 and NM_006004.2 and NM_014402.3) or (NM_001003684.1 and NM_001916.2 and MT4519 and NM_006830.2 and NM_006294.2 and NM_003365.2 and NM_003366.2 and NM_006003.1 and NM_006004.2 and NM_014402.3)